EC 4.8.1.6: BoESP1 (BRENDA)

Protein in Brassica oleracea var. capitata: f. alba cv. Jetma, white cabbage; f. rubra cv. Integro, red cabbage [Witzel 2019]
Natural substrates and products in Brassica oleracea var. capitata: ESP activity is detected via plant tissue autolysis assay [Witzel 2019]
Substrates and products in Brassica oleracea var. capitata: 1-cyano-2,3-epithiopropane -> ? (CETP) [Witzel 2019]; 1-cyano-2-hydroxy-3,4-epithiobutane -> ? (CHETB) [Witzel 2019]; 1-cyano-3,4-epithiobutane -> ? (CETB) [Witzel 2019]; the enzyme is active on allyl glucosinolates (GLS). Isozyme BoESP3 shows the highest ESP activity, and isozyme BoESP2 (by tendency for allyl GLS hydrolysis) the lowest ESP activity. Substrate specificity, overview [Witzel 2019]; sulfopharan -> ? ((RS)-1-isothiocyanato-4-methylsulfinylbutane) [Witzel 2019]
Metals and ions in Brassica oleracea var. capitata: Fe2+ (best at 0.2 mM) [Witzel 2019]
Function in Brassica oleracea var. capitata: evolution (comparisons and protein profiling of ESP proteins from four different Brassica oleraceae varieties, crops sprouts and roots, with respect to GLS profile, GLS hydrolysis products, ESP activity, and transcript profiling. Every variety contains 3 isozymes, ESP1-3. Both, broccoli and kohlrabi are rich in methylsulfanyl- and methylsulfinylalkyl GLS, but contain no alkenyl GLS) [Witzel 2019]; evolution (comparisons and protein profiling of ESP proteins from four different Brassica oleraceae varieties, crops sprouts and roots, with respect to GLS profile, GLS hydrolysis products, ESP activity, and transcript profiling) [Witzel 2019]
Source tissue in Brassica oleracea var. capitata: roots possess a lower ESP activity as compared to shoots. BoESP1-3 isoforms exhibit differential expression patterns, overview [Witzel 2019]; root [Witzel 2019]; root (low ESP activity) [Witzel 2019]; shoot (high ESP activity) [Witzel 2019]; shoot (low ESP activity) [Witzel 2019]
pH optimum in Brassica oleracea var. capitata: 5.5 (assay at) [Witzel 2019]
Temperature optimum in Brassica oleracea var. capitata: 22 °C (assay at room temperature) [Witzel 2019]
Cloning in Brassica oleracea var. capitata: ESP protein, DNA and amino acid sequence determination and analysis, genotyping. BoESP isoforms exhibit a differential expression pattern [Witzel 2019]
Names used in Brassica oleracea var. capitata: BoESP1 [Witzel 2019]; BoESP2 [Witzel 2019]; BoESP3 [Witzel 2019]; ESP [Witzel 2019]

Protein in Brassica oleracea var. oleracea: A0A0D3CQU9, A0A0D3D8Y4, A0A0D3AU36 [Witzel 2019]
Substrates and products in Brassica oleracea var. oleracea: 1-cyano- 3,4-epithiobutane -> ? (CETB) [Witzel 2019]; 1-cyano-2,3-epithiopropane -> ? (CETP) [Witzel 2019]; 1-cyano-2-hydroxy-3,4-epithiobutane -> ? (CHETB) [Witzel 2019]; 1-cyano-3,4-epithiobutane -> ? (CETB) [Witzel 2019]; the enzyme is active on allyl glucosinolates (GLS). Isozyme BoESP3 shows the highest ESP activity, and isozyme BoESP2 (by tendency for allyl GLS hydrolysis) the lowest ESP activity. Substrate specificity, overview [Witzel 2019]; sulfopharan -> ? ((RS)-1-isothiocyanato-4-methylsulfinylbutane) [Witzel 2019]
Metals and ions in Brassica oleracea var. oleracea: Fe2+ (best at 0.2 mM) [Witzel 2019]
Source tissue in Brassica oleracea var. oleracea: BoESP1-3 isoforms exhibit differential expression patterns, overview [Witzel 2019]; root [Witzel 2019]; shoot [Witzel 2019]
pH optimum in Brassica oleracea var. oleracea: 5.5 (assay at) [Witzel 2019]
pH range in Brassica oleracea var. oleracea: 4-7 (while BoESP3 activity is high at all pH values, both BoESP1 and BoESP2 are affected. Being at optimal pH from pH 6.0 to pH 7.0, their activity decreases with decreasing pH value. This effect is stronger for BoESP2 compared to BoESP1, especially at pH 4.0) [Witzel 2019]
Temperature optimum in Brassica oleracea var. oleracea: 22 °C (assay at room temperature) [Witzel 2019]
Cloning in Brassica oleracea var. oleracea: ESP protein isozymes 1 to 3, ESP1-3, DNA and amino acid sequence determination and analysis, genotyping and expression profiles. Quantitative real-time PCR enzyme expression analysis, BoESP isoforms exhibit a differential expression pattern. Recombinant expression of ESP isozymes 1-3 in Arabidopsis thaliana strain Hi-0, an ecotype with a GLS pattern that is characterized by high allyl GLS content and barely detectable own ESP activity [Witzel 2019]
Names used in Brassica oleracea var. oleracea: BoESP1 [Witzel 2019]; BoESP2 [Witzel 2019]; BoESP3 [Witzel 2019]; ESP [Witzel 2019]

Protein in Brassica oleracea var. gongylodes: cv. Kolibri, kohlrabi [Witzel 2019]
Substrates and products in Brassica oleracea var. gongylodes: 1-cyano-2,3-epithiopropane -> ? (CETP) [Witzel 2019]; 1-cyano-2-hydroxy-3,4-epithiobutane -> ? (CHETB) [Witzel 2019]; 1-cyano-3,4-epithiobutane -> ? (CETB) [Witzel 2019]; the enzyme is active on allyl glucosinolates (GLS). Isozyme BoESP3 shows the highest ESP activity, and isozyme BoESP2 (by tendency for allyl GLS hydrolysis) the lowest ESP activity. Substrate specificity, overview [Witzel 2019]; sulfopharan -> ? ((RS)-1-isothiocyanato-4-methylsulfinylbutane) [Witzel 2019]
Metals and ions in Brassica oleracea var. gongylodes: Fe2+ (best at 0.2 mM) [Witzel 2019]
Function in Brassica oleracea var. gongylodes: evolution (comparisons and protein profiling of ESP proteins from four different Brassica oleraceae varieties, crops sprouts and roots, with respect to GLS profile, GLS hydrolysis products, ESP activity, and transcript profiling) [Witzel 2019]
Source tissue in Brassica oleracea var. gongylodes: roots possess a lower ESP activity as compared to shoots. BoESP1-3 isoforms exhibit differential expression patterns, overview [Witzel 2019]; root [Witzel 2019]; shoot (high ESP activity) [Witzel 2019]
pH optimum in Brassica oleracea var. gongylodes: 5.5 (assay at) [Witzel 2019]
Temperature optimum in Brassica oleracea var. gongylodes: 22 °C (assay at room temperature) [Witzel 2019]
Cloning in Brassica oleracea var. gongylodes: ESP protein, DNA and amino acid sequence determination and analysis, genotyping [Witzel 2019]
Names used in Brassica oleracea var. gongylodes: ESP [Witzel 2019]

Protein in Brassica oleracea var. italica: Q4TU02 (cv. Ironman, broccoli) [Witzel 2019]
Substrates and products in Brassica oleracea var. italica: 1-cyano-2,3-epithiopropane -> ? (CETP) [Witzel 2019]; 1-cyano-2-hydroxy-3,4-epithiobutane -> ? (CHETB) [Witzel 2019]; 1-cyano-3,4-epithiobutane -> ? (CETB) [Witzel 2019]; the enzyme is active on allyl glucosinolates (GLS). Isozyme BoESP3 shows the highest ESP activity, and isozyme BoESP2 (by tendency for allyl GLS hydrolysis) the lowest ESP activity. Substrate specificity, overview [Witzel 2019]; sulfopharan -> ? ((RS)-1-isothiocyanato-4-methylsulfinylbutane) [Witzel 2019]
Metals and ions in Brassica oleracea var. italica: Fe2+ (best at 0.2 mM) [Witzel 2019]
Function in Brassica oleracea var. italica: evolution (comparisons and protein profiling of ESP proteins from four different Brassica oleraceae varieties, crops sprouts and roots, with respect to GLS profile, GLS hydrolysis products, ESP activity, and transcript profiling) [Witzel 2019]
Source tissue in Brassica oleracea var. italica: roots possess a lower ESP activity as compared to shoots. BoESP1-3 isoforms exhibit differential expression patterns, overview [Witzel 2019]; root [Witzel 2019]; shoot (high ESP activity) [Witzel 2019]
pH optimum in Brassica oleracea var. italica: 5.5 (assay at) [Witzel 2019]
Temperature optimum in Brassica oleracea var. italica: 22 °C (assay at room temperature) [Witzel 2019]
Cloning in Brassica oleracea var. italica: ESP protein, DNA and amino acid sequence determination and analysis, genotyping [Witzel 2019]
Names used in Brassica oleracea var. italica: ESP [Witzel 2019]

References:
[Witzel 2019] Witzel, K.; Abu Risha, M.; Albers, P.; Boernke, F.; Hanschen, F.S. Identification and characterization of three epithiospecifier protein isoforms in Brassica oleracea (2019), Front. Plant Sci., 10, 1552.